MNXR151188: reaction in the MetaNetX namespace

Reaction: adenosine 3',5'-bisphosphate (MNXM1103458) + 12-Hydroxyjasmonate sulfate (MNXM13991) = 3'-phosphoadenylyl sulfate (MNXM1104555) + (1R,2R)-12-hydroxyjasmonate (MNXM736695)
Not balanced or not checked.
Compounds:
- adenosine 3',5'-bisphosphate (MNXM1103458; chebi:58343), C10H11N5O10P2, charge -4, SMILES NC1=NC=NC2=C1N=CN2[C@@H]1O[C@H](COP(=O)([O-])[O-])[C@@H](OP(=O)([O-])[O-])[C@H]1O
- 12-Hydroxyjasmonate sulfate (MNXM13991; sabiorkM:22981)
- 3'-phosphoadenylyl sulfate (MNXM1104555; chebi:58339), C10H11N5O13P2S, charge -4, SMILES NC1=NC=NC2=C1N=CN2[C@@H]1O[C@H](COP(=O)([O-])OS(=O)(=O)[O-])[C@@H](OP(=O)([O-])[O-])[C@H]1O
- (1R,2R)-12-hydroxyjasmonate (MNXM736695; chebi:132022), C12H17O4, charge -1, SMILES O=C([O-])C[C@H]1CCC(=O)[C@@H]1C/C=C\CCO
EC numbers: 2.8.2

The same reaction in each source database:
- SABIO-RK 7885: 3'-Phosphoadenylyl sulfate + 12-Hydroxyjasmonate = Adenosine 3',5'-bisphosphate + 12-Hydroxyjasmonate sulfate
